ITGAX: pathway-derived functional interactions
Reactome functional interaction network. Organism: Homo sapiens.

- ITGAX acts on [catalysis, same complex] FYN.
- ITGAX is acted on by [catalysis, same complex, shared input] PTK2, PTK2B.
- ITGAX is acted on by [expression control] BCL11A, CEBPA, CTCF, EGR1, EP300, ETS1, JUN, MEF2A, MEF2C, PBX3, POU2F1, POU2F2, RAD21, SP1, SPI1, SRF, STAT3, TCF12, YY1.
- ITGAX is functionally linked, without direction, to [same complex, shared input] ACTB, ACTBL2, ACTG1, ACTN1, ACTN2, ACTN4, C3, CAV1, COL10A1, COL11A1, COL11A2, COL12A1, COL13A1, COL14A1, COL15A1, COL16A1, COL17A1, COL1A1, COL1A2, COL20A1, COL27A1, COL2A1, COL3A1, COL4A1, COL4A2, COL4A3, COL4A4, COL4A5, COL4A6, COL5A1, COL5A2, COL5A3, COL6A1, COL6A2, COL6A3, COL8A1, COL8A2, COL9A1, COL9A2, COL9A3, FGA, FGB, FGG, FLNA, FLNB, FN1, ICAM1, JAM3, LAMA1, LAMA2, LAMA3, LAMA4, LAMA5, LAMB1, LAMB2, LAMB3, LAMB4, LAMC1, LAMC2, LAMC3, NTN4, TNC, VCL.
- ITGAX is functionally linked, without direction, to [same complex] ITGB1, ITGB2, ITGB4, ITGB5, ITGB6, ITGB7, ITGB8, ITGBL1.
- ITGAX is functionally linked, without direction, to [shared input] LIMS1, PARVA, PARVB.